L-Glycol (cpd11881) in ModelSEED biochemistry

formula C2H5O2R, charge 0, mass 62.0; SMILES *[C@@H](O)CO

Synonyms: A-L-GLYCOL; a L-glycol

KEGG C01506; MetaCyc A-L-GLYCOL

Consumed in:
- NAD + L-Glycol <=> NADH + H+ + 2-Hydroxycarbonyl compound (rxn06416, EC 1.1.1.185)
- NADP + L-Glycol <=> NADPH + H+ + 2-Hydroxycarbonyl compound (rxn06417, EC 1.1.1.185)
- L-Glycol + NAD-P-OR-NOP <=> H+ + 2-Hydroxycarbonyl compound + NADH-P-OR-NOP (rxn20007, EC 1.1.1.185)